Pathway figure: EGFR signaling and autophagy dependence for growth, survival, and therapy resistance
Paper: EGFR signaling and autophagy dependence for growth, survival, and therapy resistance. Barry Jutten, et al. Cell Cycle. 2014 Jan 1;13(1):42-51. PMC3925733, F1

Caption: Figure 1. EGFR- and EGFRvIII-signaling pathways associated with autophagy regulation. Both receptors signal through all 4 pathways; nevertheless, EGFR preferentially signals via the RAS pathway, whereas EGFRvIII predominantly uses mTOR signaling.
